Relations of Homo sapiens AURKC in Comparative Toxicogenomics Database, through Pathway Commons
Gene-to-gene relations here were derived automatically, often by joining two papers through a shared chemical. They need not mean that one gene acts on the other.

AURKC has its expression controlled by CFL1 [PMID 28499611]; NOG [PMID 27188386].
AURKC has its state changed by ABCC1 [PMID 12018890, 23052202, 26598702]; AQP9 [PMID 15336539, 16968895, 19100828, 23563754, 25953102, 26598702]; CSF3 [PMID 22940758, 26598702]; SLC2A1 [PMID 17064664, 26598702].
AURKC is affected by Arsenic Trioxide [PMID 26598702]; Licochalcone B [PMID 33647349]; Resveratrol [PMID 23557933]; Silver [PMID 28499611]; amosite asbestos [PMID 29626692]; aristolochic acid A [PMID 33212167]; benzo[a]pyrene [PMID 27901495]; berberine [PMID 27311644]; bisphenol A [PMID 25181051, 27685785, 34947998]; carbamazepine [PMID 25979313]; crocidolite asbestos [PMID 29626692]; dicrotophos [PMID 28302478]; dorsomorphin [PMID 27188386]; phenylmercury acetate [PMID 27188386]; silver(1+) nitrate [PMID 28499611]; sodium arsenite [PMID 32844245]; sunitinib [PMID 31533062]; valproic acid [PMID 29154799].